UDP-N-acetylglucosamine 6-dehydrogenase
KEGG ortholog K22926
Symbol: tviB, vipA
EC: 1.1.1.136

Reactions catalysed:
UDP-N-acetyl-alpha-D-glucosamine + 2 NAD+ + H2O <=> UDP-N-acetyl-2-amino-2-deoxy-D-glucuronate + 2 NADH + 2 H+ (R00421)

Pathways:
O-Antigen nucleotide sugar biosynthesis (map00541)
Metabolic pathways (map01100)
Biosynthesis of nucleotide sugars (map01250)

Modules:
Salmonella enterica pathogenicity signature, Vi antigen (M00857)
UDP-GalNAcA biosynthesis, UDP-GlcNAc => UDP-GalNAcA (M01036)

Functional classification:
Enzymes > 1. Oxidoreductases > 1.1  Acting on the CH-OH group of donors > 1.1.1  With NAD+ or NADP+ as acceptor > 1.1.1.136  UDP-N-acetylglucosamine 6-dehydrogenase

Cross-references:
COG: COG0677
GO: 0047004

References:
Hashimoto Y et al. Complete nucleotide sequence and molecular characterization of ViaB region encoding Vi antigen in Salmonella typhi. J Bacteriol 175:4456-65 (1993) PMID:8331073
Zhang H et al. Vi antigen biosynthesis in Salmonella typhi: characterization of UDP-N-acetylglucosamine C-6 dehydrogenase (TviB) and UDP-N-acetylglucosaminuronic acid C-4 epimerase (TviC). Biochemistry 45:8163-73 (2006) doi:10.1021/bi060446d
